Mir124a-1hg, Ago2, Mir185 mouse PMID:27253412
Organism: Mus musculus
Type: Gene Ontology causal activity model
Gene products: Ago2, Mir124a-1hg, Mir185

Activities:
1. activity of Mir124a-1hg [PMID 27253412]
   is causally upstream of or within cellular response to oxidised low-density lipoprotein particle stimulus [PMID 27253412]
2. activity of Mir124a-1hg [PMID 27253412]
   occurs in: endothelial cell [PMID 27253412]
3. activity of Mir124a-1hg [PMID 27253412]
   occurs in: vascular associated smooth muscle cell [PMID 27253412]
4. activity of Mir124a-1hg [PMID 27253412]
   is causally upstream of or within endothelial cell proliferation [PMID 27253412]
5. activity of Mir124a-1hg [PMID 27253412]
   is causally upstream of or within vascular associated smooth muscle cell proliferation [PMID 27253412]
6. activity of Mir124a-1hg [PMID 27253412]
   is causally upstream of or within cholesterol homeostasis [PMID 27253412]
7. activity of Mir124a-1hg [PMID 27253412]
   is causally upstream of or within endothelial cell apoptotic process [PMID 27253412]
8. activity of Mir124a-1hg [PMID 27253412]
   is causally upstream of or within inflammatory response [PMID 27253412]
9. activity of Mir124a-1hg [PMID 27253412]
   is causally upstream of or within vascular associated smooth muscle cell apoptotic process [PMID 27253412]
10. activity of Mir124a-1hg [PMID 27253412]
   is causally upstream of or within vascular associated smooth muscle cell migration [PMID 27253412]
11. activity of Mir124a-1hg [PMID 27253412]
   is causally upstream of or within endothelial cell migration [PMID 27253412]
12. activity of Mir185 [PMID 27253412]
   is causally upstream of or within gene expression [PMID 27253412]
13. activity of Ago2 [PMID 27253412]
   is causally upstream of or within gene expression [PMID 27253412]
14. activity of Ago2 [PMID 27253412]
   is causally upstream of or within RNA stabilization [PMID 27253412]